CST1 (Homo sapiens): relations recorded in Comparative Toxicogenomics Database
Gene-to-gene relations here were derived automatically, often by joining two papers through a shared chemical. They need not mean that one gene acts on the other.

CST1 has its expression controlled by ESR2; NAT10 [PMID 35877022]; NOG [PMID 27188386].
CST1 is affected by 17beta-estradiol [PMID 20404318]; Phosphorus [PMID 17715259]; all-trans-retinoic acid [PMID 21934132]; benzo[a]pyrene [PMID 20106945, 27901495]; bis(2-ethylhexyl) phthalate [PMID 31163220]; bisphenol A [PMID 29275510]; butanal [PMID 26079696]; dorsomorphin [PMID 27188386]; lucanthone [PMID 21148553]; mercury dibromide [PMID 27188386]; phenylmercury acetate [PMID 26272509, 27188386]; silicon dioxide [PMID 25895662]; valproic acid [PMID 25979313, 29154799].